SULF2: pathway-derived functional interactions
Reactome functional interaction network. Organism: Homo sapiens.

- SULF2 is acted on by [expression control] NFKB1.